Organism: Homo sapiens
Source: CORUM
Cell line: Sf9 cells
Purification: coimmunoprecipitation
Reference: PMID 25733868

Subunits (3):
- GNAI1 (G protein subunit alpha i1): Guanine nucleotide-binding protein G(i) subunit alpha-1
- GNB4 (G protein subunit beta 4): Guanine nucleotide-binding protein subunit beta-4
- GNGT1 (G protein subunit gamma transducin 1): Guanine nucleotide-binding protein G(T) subunit gamma-T1

Complex: Heterotrimeric G protein complex (GNAI1, GNB4, GNGT1)
Synonyms: GNAI1-GNB4-GNGT1 complex; G protein alpha-beta-gamma trimer; G-protein alphai1-beta4-gamma1 complex
Functions: heterotrimeric G-protein complex; signal transduction; regulation of G protein-coupled receptor signaling pathway
